Possible Drosophila melanogaster genes, matched automatically to the figure's text: PGRP-LE, imd, Tak1, Diap2, Tab2, Dredd, IKKbeta, Rel
Possible Homo sapiens genes, matched automatically to the figure's text: TRAF2, RIPK2, TAB2, XIAP, REL

Caption: Intracellular peptidoglycan (PGN) is detected by intracellular receptors and activates the NF-κB signaling pathway in Drosophila melanogaster and human enterocytes. Intracellular PGN is detected by the PGRP-LE receptor in Drosophila melanogaster (A) or by NOD receptors in human (B). PGN-receptor interaction triggers the NF-κB signaling cascade (Imd pathway in Drosophila), which results in the production of antimicrobial peptides (AMPs). The orthologous proteins are represented by the same shape, color and position in the pathways.
Paper: The Intestine of Drosophila melanogaster: An Emerging Versatile Model System to Study Intestinal Epithelial Homeostasis and Host-Microbial Interactions in Humans. Florence Capo, et al. Microorganisms. 2019 Sep;7(9):336. PMC6780840, F3
Pathway figure: Intracellular peptidoglycan (PGN) is detected by intracellular receptors and activates the NFKB signaling pathway in Drosophila melanogaster and human enterocytes
